# hydrogen:quinone oxidoreductase
EC 1.12.5.1
Class: Oxidoreductases > Acting on hydrogen as donor > With a quinone or similar compound as acceptor
Systematic name: hydrogen:quinone oxidoreductase
Also called: hydrogen-ubiquinone oxidoreductase; hydrogen:menaquinone oxidoreductase; membrane-bound hydrogenase; quinone-reactive Ni/Fe-hydrogenase

## Reaction
* H2 + menaquinone = menaquinol

## Reactions in KEGG
* Menaquinone + Hydrogen <=> Menaquinol (R02965)

## Substrates
* H2; menaquinone

## Products
* menaquinol

## Comment
* Contains nickel, iron-sulfur clusters and cytochrome b. Also catalyses the reduction of water-soluble quinones (e.g. 2,3-dimethylnaphthoquinone) or viologen dyes (benzyl viologen or methyl viologen).

## Orthologs
* quinone-reactive Ni/Fe-hydrogenase small subunit (hydA, K05927)
* quinone-reactive Ni/Fe-hydrogenase large subunit (hydB, K05922)

## History
* EC 1.12.5.1 created 1999 as EC 1.12.99.3, transferred 2002 to EC 1.12.5.1

## References
* Dross F et al. The quinone-reactive Ni/Fe-hydrogenase of Wolinella succinogenes. Eur J Biochem 206:93-102 (1992) PMID:1587288
* Dross F et al. The quinone-reactive Ni/Fe-hydrogenase of Wolinella Succinogenes. Eur J Biochem 214:949-50 (1993) PMID:8319698
* Gross R et al. Identification of histidine residues in Wolinella succinogenes hydrogenase that are essential for menaquinone reduction by H2. Mol Microbiol 30:639-46 (1998) PMID:9822828
* Bernhard M et al. Functional and structural role of the cytochrome b subunit of the membrane-bound hydrogenase complex of Alcaligenes eutrophus H16. Eur J Biochem 248:179-86 (1997) PMID:9310376
* Ferber DM and Maier RJ. Hydrogen-ubiquinone oxidoreductase activity by the Bradyrhizobium japonicum membrane-bound hydrogenase. FEMS Microbiol Lett 110:257-64 (1993) PMID:8354459
* Ishii M et al. Methionaquinone is a direct natural electron-acceptor for the membrane-bound hydrogenase in Hydrogenobacter thermophilus strain TK-6. Agric Biol Chem 55:3011-3016 (1991)
